Yilmaz2016 - Genome scale metabolic model - Caenorhabditis elegans (iCEL1273) (BioModels MODEL1604210000): Biosynthesis of unsaturated fatty acids
Organism: Caenorhabditis elegans
16 reactions and 26 genes.

- Stearoyl-CoA (n-C18:0CoA) + 2 Ferrocytochrome b5 + O2 => Octadecenoyl-CoA (n-C18:1CoA) + 2 Ferricytochrome b5 + 2 H2O in the cytosol. steroyl-CoA,hydrogen-donor:oxygen oxidoreductase, encoded by fat-7 or fat-6.
- Octadecenoyl-CoA (n-C18:1CoA) + 2 Ferrocytochrome b5 + O2 => linoleic coenzyme A + 2 Ferricytochrome b5 + 2 H2O in the cytosol. DELTA12-fatty-acid desaturase, encoded by fat-2.
- linoleic coenzyme A + 2 Ferrocytochrome b5 + O2 => alpha-Linolenoyl-CoA + 2 Ferricytochrome b5 + 2 H2O in the cytosol. OMEGA3-fatty acid desaturase, encoded by fat-1.
- alpha-Linolenoyl-CoA + 2 Ferrocytochrome b5 + O2 => stearidonyl coenzyme A + 2 Ferricytochrome b5 + 2 H2O in the cytosol. DELTA6-fatty-acid desaturase, encoded by fat-3.
- stearidonyl coenzyme A + Malonyl-CoA + 2 Nicotinamide adenine dinucleotide phosphate - reduced + 3 H+ => eicosatetranoyl coenzyme A + Coenzyme A + 2 Nicotinamide adenine dinucleotide phosphate + H2O + CO2 in the cytosol. long chain fatty acid elongation (Stearidonoyl-CoA to Icosatetraenoyl-CoA), encoded by (elo-1 or elo-2) and let-767 and hpo-8 and art-1.
- eicosatetranoyl coenzyme A + 2 Ferrocytochrome b5 + O2 => timnodonyl coenzyme A + 2 Ferricytochrome b5 + 2 H2O in the cytosol. OMEGA3-fatty acid desaturase, encoded by fat-1.
- linoleic coenzyme A + 2 Ferrocytochrome b5 + O2 => gamma-linolenoyl-CoA + 2 Ferricytochrome b5 + 2 H2O in the cytosol. linoleoyl-CoA desaturase, encoded by fat-3.
- gamma-linolenoyl-CoA + Malonyl-CoA + 2 Nicotinamide adenine dinucleotide phosphate - reduced + 3 H+ => dihomo-gamma-linolenyl coenzyme A + Coenzyme A + 2 Nicotinamide adenine dinucleotide phosphate + H2O + CO2 in the cytosol. long chain fatty acid elongation (Linolenoyl-CoA to Eicosatrienoyl-CoA), encoded by (elo-1 or elo-2) and let-767 and hpo-8 and art-1.
- dihomo-gamma-linolenyl coenzyme A + 2 Ferrocytochrome b5 + O2 => C20:4-CoA + 2 Ferricytochrome b5 + 2 H2O in the cytosol. DELTA5-fatty-acid desaturase, encoded by fat-4.
- C20:4-CoA + 2 Ferrocytochrome b5 + O2 => timnodonyl coenzyme A + 2 Ferricytochrome b5 + 2 H2O in the cytosol. DELTA5-fatty-acid desaturase, encoded by fat-4.
- C20:4-CoA + H2O => arachidonic acid + Coenzyme A + H+ in the cytosol. Archidonyl-CoA thioesterase, encoded by K05B2.4 or (W03D8.8 or T05E7.1) or C31H5.6 or (C17C3.1 or C17C3.3 or C37H5.13 or F25E2.3).
- dihomo-gamma-linolenyl coenzyme A + 2 Ferrocytochrome b5 + O2 => eicosatetranoyl coenzyme A + 2 Ferricytochrome b5 + 2 H2O in the cytosol. OMEGA3-fatty acid desaturase, encoded by fat-1.
- linoleic coenzyme A + H2O => linoleic acid (all cis C18:2) n-6 + Coenzyme A + H+ in the cytosol. Linoleoyl-CoA hydrolase, encoded by K05B2.4 or (W03D8.8 or T05E7.1) or C31H5.6 or (C17C3.1 or C17C3.3 or C37H5.13 or F25E2.3).
- Palmitoyl-CoA (n-C16:0CoA) + 2 Ferrocytochrome b5 + O2 => Palmitoleyl-coA + 2 Ferricytochrome b5 + 2 H2O in the cytosol. DELTA9-fatty-acid desaturase, encoded by fat-5.
- Palmitoleyl-coA + Malonyl-CoA + 2 Nicotinamide adenine dinucleotide phosphate - reduced + 3 H+ => Vaccenyl coenzyme A + Coenzyme A + 2 Nicotinamide adenine dinucleotide phosphate + H2O + CO2 in the cytosol. long chain fatty acid elongation (Palmitoleyl-coA to Vaccenyl-coA), encoded by (elo-1 or elo-2 or elo-3 or elo-4 or elo-5 or elo-6 or elo-7 or elo-9) and let-767 and hpo-8 and art-1.
- Stearoyl-CoA (n-C18:0CoA) + H2O => octadecanoate (n-C18:0) + Coenzyme A + H+ in the cytosol. Stearoyl-CoA thioesterase, encoded by K05B2.4 or (W03D8.8 or T05E7.1) or C31H5.6 or (C17C3.1 or C17C3.3 or C37H5.13 or F25E2.3).

Genes: fat-7, fat-6, fat-2, fat-1, fat-3, elo-1, elo-2, let-767, hpo-8, art-1, fat-4, fat-5, elo-3, elo-4, elo-5, elo-6, elo-7, elo-9, K05B2.4, W03D8.8, T05E7.1, C31H5.6, C17C3.1, C17C3.3, C37H5.13, F25E2.3